A lipid-related gene of Danio rerio (LIPID MAPS Proteome Database).

GO function: oxidoreductase activity (IEA)
Domains: Glucose/ribitol dehydrogenase; NAD(P)-binding domain; Short-chain dehydrogenase/reductase SDR

The entry described above is kdsr, 3-ketodihydrosphingosine reductase (Danio rerio).